D-cycloserine biosynthesis

Source: MetaCyc pathway diagram

Identifier: PWY-7274

Processes:
1. arg + O2 + 2-oxoglutarate => succinate + CO2 + Nω-hydroxy-L-arginine
   catalysed by: DcsA
2. Nω-hydroxy-L-arginine + H2O => L-ornithine + hydroxyurea
   catalysed by: DcsB
3. acetyl-CoA + ser => coenzyme A + O-acetyl-L-serine
   catalysed by: SAT1; DcsE; SAT (inhibited by cys [cytoplasm]); SAT; CysE (inhibited by ala, gly, cys, ser)
4. O-acetyl-L-serine + hydroxyurea => H+ + acetate + O-ureido-L-serine
   catalysed by: DcsD
5. O-ureido-L-serine <=> O-ureido-D-serine
   catalysed by: DcsC
6. H+ + ATP + O-ureido-D-serine + H2O => ADP + D-cycloserine + phosphate + ammonium + CO2
   catalysed by: DcsG
